Organism: Mycobacterium leprae TN
Source: RegPrecise 3
Regulator type: RNA regulatory element
Size: 1 genes in 1 operons
Method: comparative genomics reconstruction; positions are relative to the first gene's start codon

Regulated operons:
- ileS. Element: TAACGGCGTCGATCC... at -213 (score 27.9). Genes: ileS (ML1195): Isoleucyl-tRNA synthetase (EC 6.1.1.5).

Regulon: T-box(Ile) regulon
Biological process: Amino acid metabolism
Effector: Ile-tRNA
Regulator family: RF00230
Regulog: T-box(Ile) - Mycobacteriaceae
